L-2-amino-8-oxodecanoate (cpd34473) in ModelSEED biochemistry

formula C10H19NO3, charge 0, mass 201.265; SMILES CCC(=O)CCCCC[C@H]([NH3+])C(=O)[O-]; InChIKey OUGZJFOMQFQKAD-VIFPVBQESA-N

Synonyms: L-2-amino-8-oxodecanoic acid

MetaCyc CPD-17966

Formed in:
- NADP + (2S)-2-Amino-8-hydroxydecanoic acid <=> NADPH + H+ + L-2-amino-8-oxodecanoate (rxn44757)
Consumed in:
- 3 ATP + L-Isoleucine + 9-N-methoxy-tryptophan + L-2-amino-8-oxodecanoate + CPD-17983 <=> 3 PPi + 3 AMP + 3 H+ + CPD-17982 (rxn42250)